IMP biosynthesis via de novo pathway in Clostridium botulinum (strain ATCC 19397 / Type A)

Class: Purine metabolism

Sub-pathway: 5-amino-1-(5-phospho-D-ribosyl)imidazole from N(2)-formyl-N(1)-(5-phospho-D-ribosyl)glycinamide
Step 2 of 2: Phosphoribosylformylglycinamidine cyclo-ligase, gene purM (CLB_2840), UniProt A7FXD5, EC 6.3.3.1
  2-formamido-N(1)-(5-O-phospho-beta-D-ribosyl)acetamidine + ATP = 5-amino-1-(5-phospho-beta-D-ribosyl)imidazole + ADP + phosphate + H(+) [RHEA:23032]
  Location: Cytoplasm
  Evidence for the pathway: by sequence model

Sub-pathway: 5-amino-1-(5-phospho-D-ribosyl)imidazole-4-carboxamide from 5-amino-1-(5-phospho-D-ribosyl)imidazole-4-carboxylate
Step 1 of 2: Phosphoribosylaminoimidazole-succinocarboxamide synthase, gene purC (CLB_2842), UniProt A7FXD7, EC 6.3.2.6
  5-amino-1-(5-phospho-D-ribosyl)imidazole-4-carboxylate + L-aspartate + ATP = (2S)-2-[5-amino-1-(5-phospho-beta-D-ribosyl)imidazole-4-carboxamido]succinate + ADP + phosphate + 2 H(+) [RHEA:22628]
  Evidence for the pathway: by sequence model

Sub-pathway: 5-formamido-1-(5-phospho-D-ribosyl)imidazole-4-carboxamide from 5-amino-1-(5-phospho-D-ribosyl)imidazole-4-carboxamide (10-formyl THF route)
Step 1 of 1: Bifunctional purine biosynthesis protein PurH, gene purH (CLB_2838), UniProt A7FXD3, EC 2.1.2.3, 3.5.4.10
  (6R)-10-formyltetrahydrofolate + 5-amino-1-(5-phospho-beta-D-ribosyl)imidazole-4-carboxamide = 5-formamido-1-(5-phospho-D-ribosyl)imidazole-4-carboxamide + (6S)-5,6,7,8-tetrahydrofolate [RHEA:22192]
  IMP + H2O = 5-formamido-1-(5-phospho-D-ribosyl)imidazole-4-carboxamide [RHEA:18445]
  Evidence for the pathway: by sequence model

Sub-pathway: IMP from 5-formamido-1-(5-phospho-D-ribosyl)imidazole-4-carboxamide
Step 1 of 1: Bifunctional purine biosynthesis protein PurH, gene purH (CLB_2838), UniProt A7FXD3, EC 2.1.2.3, 3.5.4.10
  (6R)-10-formyltetrahydrofolate + 5-amino-1-(5-phospho-beta-D-ribosyl)imidazole-4-carboxamide = 5-formamido-1-(5-phospho-D-ribosyl)imidazole-4-carboxamide + (6S)-5,6,7,8-tetrahydrofolate [RHEA:22192]
  IMP + H2O = 5-formamido-1-(5-phospho-D-ribosyl)imidazole-4-carboxamide [RHEA:18445]
  Evidence for the pathway: by sequence model
